L-cysteine biosynthesis in Pseudomonas syringae pv. syringae

Class: Amino-acid biosynthesis

Sub-pathway: L-cysteine from L-serine
Step 2 of 2: Cysteine synthase B, gene cysM, UniProt P48028, EC 2.5.1.47
  O-acetyl-L-serine + hydrogen sulfide = L-cysteine + acetate [RHEA:14829]
  Cofactors: pyridoxal 5'-phosphate
